Reaction: dihydrourocanate:acceptor oxidoreductase
KEGG reaction R10330

## Equation
Dihydrourocanate + Acceptor <=> Urocanate + Reduced acceptor

## Compounds
  Acceptor (C00028)
  Reduced acceptor (C00030)
  Urocanate (C00785, C6H6N2O2)
  Dihydrourocanate (C20522, C6H8N2O2)

## Substrate-product pairs
  Urocanate / Dihydrourocanate (RC00669)

## Pathways
  Histidine metabolism (map00340)

## Enzymes
  urocanate reductase (EC 1.3.99.33)

## Orthologs
  urocanate reductase (urdA, K17363)

## Cross-references
  RHEA: 36062
